A lipid-related gene of Caenorhabditis elegans (LIPID MAPS Proteome Database).

GO process: multicellular organismal development (IMP)
GO component: anchored component of plasma membrane (IDA)
Domains: GDNF/GAS1

The entry described above is phg-1, Protein PHG-1 (Caenorhabditis elegans).